Curated chemical-gene interactions, Comparative Toxicogenomics Database
Organism: Mus musculus

The compound results in increased expression of mRNA:
- Alad, Hmox1 (PMID 16309571)

The compound results in increased activity of protein:
- Alad (PMID 16309571)

The compound results in decreased activity of protein:
- Bche (PMID 11929041)

Compound: Barbital (MeSH D001462)
